Possible Mus musculus genes, matched automatically to the figure's text: Hdac2, Inpp5f, Klf4, Hdac4, Hdac7, Hdac9

Caption: The signaling cascade of class I and IIa HDACs in the development of cardiac hypertrophy. Class I HDACs can be regulated by the Hopx/HDAC2/HSP70/KLF4 pathway. Cardiac hypertrophy is induced in Hopx transgenic mice through the recruitment of HDAC2. Hypertrophic stresses including pressure overload or agonist-induced HSP70 expression are followed by its association with HDAC2. The resultant increase in HDAC2 activity decreases the expression of anti-hypertrophic mediators including KLF4 and Inpp5f. This diagram is adapted from the works of Kook et al. [] and Kee et al. [, ] (JCI, 2003; Circulation Research, 2008; JMCC, 2009). Class II HDACs can be activated by PKD or CaMK. They interact with MEF2. MEF2 also associates with GATA4 and NFAT transcription factor. NFAT can be triggered by calcineurin. Class IIa HDACs can repress cardiac hypertrophy through MEF2 either directly or indirectly.
Paper: Roles and Targets of Class I and IIa Histone Deacetylases in Cardiac Hypertrophy. Hae Jin Kee, et al. J Biomed Biotechnol. 2011;2011:928326. PMC2997602, Figure 1
Pathway figure: Signaling cascade of class I and IIa HDACs in the development of cardiac hypertrophy
